MNXR160033: O-antigen group O:55 polymerase yielding a very long O antigen chain length (100 repeat units)

Reaction: Periplasmic O antigen group O:55 polysaccharide with a very long chain length (100 repeat units) + 99 undecaprenyl diphosphate = 100 Periplasmic O antigen group O:30 repeat unit on undecaprenyl diphosphate carrier
Not balanced or not checked.
Compounds:
- Periplasmic O antigen group O:55 polysaccharide with a very long chain length (100 repeat units) (MNXM1092373; biggM:OA55_VL)
- undecaprenyl diphosphate (MNXM1364680; chebi:53042), C55H92O7P2, charge 0, SMILES CC(C)=CCCC(C)=CCCC(C)=CCCC(C)=CCCC(C)=CCCC(C)=CCCC(C)=CCCC(C)=CCCC(C)=CCCC(C)=CCCC(C)=CCOP(=O)(O)OP(=O)(O)O
- Periplasmic O antigen group O:30 repeat unit on undecaprenyl diphosphate carrier (MNXM1094386; biggM:udcdpglcnac_b1_3_glc_a1_4_fuc_a1_3_acper)

The same reaction in each source database:
- BiGG OA55PVL (O-antigen group O:55 polymerase yielding a very long O antigen chain length (100 repeat units)): 99 Undecaprenyl diphosphate + Periplasmic O antigen group O:55 polysaccharide with a very long chain length (100 repeat units) = 100 Periplasmic O antigen group O:30  repeat unit on undecaprenyl diphosphate carrier
